Pathway: CTP biosynthesis via de novo pathway
Organism: Coxiella burnetii (strain RSA 493 / Nine Mile phase I)

Class: Pyrimidine metabolism

Sub-pathway: UDP from UMP (UMPK route)
Step 1 of 1: Uridylate kinase, gene pyrH (CBU_1384), UniProt Q83BV3, EC 2.7.4.22
  UMP + ATP = UDP + ADP [RHEA:24400]
  Regulation: Inhibited by UTP.
  Location: Cytoplasm
  Function: Catalyzes the reversible phosphorylation of UMP to UDP.
  Evidence for the pathway: by sequence model

Sub-pathway: CTP from UDP
Step 2 of 2: CTP synthase, gene pyrG (CBU_1682), UniProt Q83B36, EC 6.3.4.2
  UTP + L-glutamine + ATP + H2O = CTP + L-glutamate + ADP + phosphate + 2 H(+) [RHEA:26426]
  L-glutamine + H2O = L-glutamate + NH4(+) [RHEA:15889]
  UTP + NH4(+) + ATP = CTP + ADP + phosphate + 2 H(+) [RHEA:16597]
  Regulation: Allosterically activated by GTP, when glutamine is the substrate; GTP has no effect on the reaction when ammonia is the substrate. The allosteric effector GTP functions by stabilizing the protein conformation that binds the tetrahedral intermediate(s) formed during glutamine hydrolysis. Inhibited by the product CTP, via allosteric rather than competitive inhibition.
  Function: Catalyzes the ATP-dependent amination of UTP to CTP with either L-glutamine or ammonia as the source of nitrogen. Regulates intracellular CTP levels through interactions with the four ribonucleotide triphosphates.
  Evidence for the pathway: by sequence model
